Organism: Pseudomonas aeruginosa PAO1
Location: Cytoplasmic
Specific function: metal ion binding

Protein: hypothetical protein (PA1673)